Pathway: selenocysteinyl-tRNA(Sec) biosynthesis
Organism: Nitrosomonas eutropha (strain DSM 101675 / C91 / Nm57)

Class: Aminoacyl-tRNA biosynthesis

Sub-pathway: L-seryl-tRNA(Sec) from L-serine and tRNA(Sec)
Step 1 of 1: Serine--tRNA ligase, gene serS (Neut_0263), UniProt Q0AJC4, EC 6.1.1.11
  tRNA(Ser) + L-serine + ATP = L-seryl-tRNA(Ser) + AMP + diphosphate + H(+) [RHEA:12292]
  tRNA(Sec) + L-serine + ATP = L-seryl-tRNA(Sec) + AMP + diphosphate + H(+) [RHEA:42580]
  Location: Cytoplasm
  Evidence for the pathway: by sequence model
